Relations of Homo sapiens GGTLC2 in Comparative Toxicogenomics Database, through Pathway Commons

GGTLC2 is affected by Arsenic Trioxide [PMID 20458559]; aflatoxin B1 [PMID 22100608]; benzo[a]pyrene [PMID 27901495, 30157460]; bis(2-ethylhexyl) phthalate [PMID 28412506]; calcitriol [PMID 21592394]; cisplatin [PMID 27594783]; hydrogen peroxide [PMID 20044591]; pesticide [PMID 27406225]; testosterone [PMID 21592394]; valproic acid [PMID 29154799]; zoledronic acid [PMID 24714768].